Organism: Homo sapiens
Source: PhosphoSitePlus regulatory sites

Modified sites with a known effect (1):
- Y457 phosphorylation: KAPTSFGyDKPHVLV | function: molecular association, regulation | process: cell cycle regulation; transcription, altered | protein binding: STAT1 (induced) | note: Induced with serum and IFN-gamma | PMID 11390994; 8156998

Protein: IFNGR1 (interferon gamma receptor 1)
Protein type: Membrane protein, integral; Receptor, cytokine
UniProt: P15260
